MNXR196596: ATP:beta-D-GlcNAc-(1->4)-Mur2Ac(oyl-L-Ala-gamma-D-Glu-L-Lys-D-Ala-D-Ala)-diphospho-ditrans,octacis-undecaprenol phosphotransferase

Reaction: [GlcNAc-(1->4)-Mur2Ac(oyl-L-Ala-gamma-D-Glu-L-Lys-D-Ala-D-Ala)]n-diphospho-ditrans,octacis-undecaprenol + 4 H(+) + ATP = beta-D-GlcNAc-(1->4)-Mur2Ac(oyl-L-Ala-gamma-D-O-P-Glu-L-Lys-D-Ala-D-Ala)-diphospho-ditrans,octacis-undecaprenol + ADP
Mass and charge balanced.
Compounds:
- [GlcNAc-(1->4)-Mur2Ac(oyl-L-Ala-gamma-D-Glu-L-Lys-D-Ala-D-Ala)]n-diphospho-ditrans,octacis-undecaprenol (MNXM1368193; chebi:78435), C94H153N8O26P2, charge -3, SMILES CC(=O)N[C@H]1[C@H](O[C@H]2[C@H](O[C@H](C)C(=O)N[C@@H](C)C(=O)N[C@H](CCC(=O)N[C@@H](CCCC[NH3+])C(=O)N[C@H](C)C(=O)N[C@H](C)C(=O)[O-])C(=O)[O-])[C@@H](NC(C)=O)[C@@H](OP(=O)([O-])OP(=O)([O-])OC/C=C(/C)CC/C=C(/C)CC/C=C(/C)CC/C=C(/C)CC/C=C(/C)CC/C=C(/C)CC/C=C(/C)CC/C=C(/C)CC/C=C(\C)CC/C=C(\C)CCC=C(C)C)O[C@@H]2CO)O[C@H](CO)[C@@H](O)[C@@H]1O
- H(+) (MNXM1; mnx:PROTON), H, charge 1, SMILES [H+]
- ATP (MNXM3; chebi:30616), C10H12N5O13P3, charge -4, SMILES NC1=NC=NC2=C1N=CN2[C@@H]1O[C@H](COP(=O)([O-])OP(=O)([O-])OP(=O)([O-])[O-])[C@@H](O)[C@H]1O
- beta-D-GlcNAc-(1->4)-Mur2Ac(oyl-L-Ala-gamma-D-O-P-Glu-L-Lys-D-Ala-D-Ala)-diphospho-ditrans,octacis-undecaprenol (MNXM1372184; keggC:C22083), C94H157N8O29P3, charge 0, SMILES CC(=O)N[C@H]1[C@H](O[C@H]2[C@H](O[C@H](C)C(=O)N[C@@H](C)C(=O)N[C@H](CCC(=O)N[C@@H](CCCCN)C(=O)N[C@H](C)C(=O)N[C@H](C)C(=O)O)C(=O)OP(=O)(O)O)[C@@H](NC(C)=O)[C@@H](OP(=O)(O)OP(=O)(O)OC/C=C(/C)CC/C=C(/C)CC/C=C(/C)CC/C=C(/C)CC/C=C(/C)CC/C=C(/C)CC/C=C(/C)CC/C=C(/C)CC/C=C(\C)CC/C=C(\C)CCC=C(C)C)O[C@@H]2CO)O[C@H](CO)[C@@H](O)[C@@H]1O
- ADP (MNXM40333; chebi:456216), C10H12N5O10P2, charge -3, SMILES NC1=NC=NC2=C1N=CN2[C@@H]1O[C@H](COP(=O)([O-])OP(=O)([O-])[O-])[C@@H](O)[C@H]1O
EC numbers: 6.3.5.13 (lipid II isoglutaminyl synthase (glutamine-hydrolyzing))

The same reaction in each source database:
- KEGG R12330 (ATP:beta-D-GlcNAc-(1->4)-Mur2Ac(oyl-L-Ala-gamma-D-Glu-L-Lys-D-Ala-D-Ala)-diphospho-ditrans,octacis-undecaprenol phosphotransferase): ATP + Undecaprenyl-diphospho-N-acetylmuramoyl-(N-acetylglucosamine)-L-alanyl-gamma-D-glutamyl-L-lysyl-D-alanyl-D-alanine <=> ADP + beta-D-GlcNAc-(1->4)-Mur2Ac(oyl-L-Ala-gamma-D-O-P-Glu-L-Lys-D-Ala-D-Ala)-diphospho-ditrans,octacis-undecaprenol
